Pathway figure: COVID-19: Immunohistochemical Analysis of TGFB Signaling Pathways in Pulmonary Fibrosis
Paper: COVID-19: Immunohistochemical Analysis of TGF-β Signaling Pathways in Pulmonary Fibrosis. Caroline Busatta Vaz de Paula, et al. Int J Mol Sci. 2022 Jan;23(1):168. PMC8745764, F4
Text mining of the figure suggests these Homo sapiens genes: AKT1, SMAD3, SMAD2, ACE2
Text mining of the figure suggests these Mus musculus genes: Akt1, Smad3, Smad2, fa, Ace2

Caption: Virally Mediated Fibrogenic Pathways. The entry of SARS-CoV-2 into the host cell is dependent on ACE-2 receptors. The high-affinity binding between the S-Spike protein and ACE-2 receptors can trigger an imbalance of the RAS system, resulting in the accumulation of Ang II. When Ang II binds to the ATR1 receptor, it activates the PI3K/AKT pathway. TGF-β1 consequent activation triggers the SMAD2/3 pathway, which provides proliferation and differentiation of fibroblasts. Viral infection endosomal route involves Cav-1 and ACE-2 on the lipid rafts. Cav-1 is also involved in the negative regulation of the TGF-β pathway. The physical interaction of Cav-1 and TGF-β receptors on the lipid rafts results in the internalization and degradation of this receptor, culminating in a reduction in TGF-β signaling.
